Reaction: acetyl-CoA (MNXM1104266) [side 1] + oxaloacetate (MNXM46) [side 1] + H2O (WATER) [side 2] = citrate (MNXM1107752) [side 1] + H(+) (MNXM1) [side 1] + CoA (MNXM727276) [side 1]
Mass and charge balanced. Transport between compartments.
Compounds:
- acetyl-CoA (MNXM1104266; chebi:57288), C23H34N7O17P3S, charge -4, SMILES CC(=O)SCCNC(=O)CCNC(=O)[C@H](O)C(C)(C)COP(=O)([O-])OP(=O)([O-])OC[C@H]1O[C@@H](N2C=NC3=C2N=CN=C3N)[C@H](O)[C@@H]1OP(=O)([O-])[O-]
- oxaloacetate (MNXM46; chebi:16452), C4H2O5, charge -2, SMILES O=C([O-])CC(=O)C(=O)[O-]
- H2O (WATER; mnx:WATER), H2O, charge 0, SMILES [H]O[H]
- citrate (MNXM1107752; chebi:16947), C6H5O7, charge -3, SMILES O=C([O-])CC(O)(CC(=O)[O-])C(=O)[O-]
- H(+) (MNXM1; mnx:PROTON), H, charge 1, SMILES [H+]
- CoA (MNXM727276; chebi:57287), C21H32N7O16P3S, charge -4, SMILES CC(C)(COP(=O)([O-])OP(=O)([O-])OC[C@H]1O[C@@H](N2C=NC3=C2N=CN=C3N)[C@H](O)[C@@H]1OP(=O)([O-])[O-])[C@@H](O)C(=O)NCCC(=O)NCCS

The same reaction in each source database:
- ModelSEED: H2O [inside] + Acetyl-CoA [outside] + Oxaloacetate [outside] = CoA [outside] + H+ [outside] + Citrate [outside]

Names: CitSynth

Source identifiers: ModelSEED rxn30641
MetaNetX MNXR179317
